Secondary metabolite biosynthesis in Cladonia metacorallifera (Lichen-forming fungus)

Class: Secondary metabolite biosynthesis

Member: Non-reducing polyketide synthase crz7, gene crz7, UniProt A0A6H0YV38, EC 2.3.1.-
  Cofactors: pantetheine 4'-phosphate
  Function: Non-reducing polyketide synthase; part of the gene cluster that mediates the biosynthesis of the red pigment cristazarin, a naphthazarin derivative (PubMed:37352186). The polyketide product of crz7 is likely 2-acetyl-1,3,6,8-tetrahydoxynaphthalene (AT4HN) from which a probable biosynthetic route of cristazarin can be deduced. The presence of two O-methyltransferases (crz1 and crz2), an enoyl reductase (crz5), an oxidase (crz8), and a short-chain dehydrogenase (crz9) encoded in the cristazarin biosynthetic cluster is consistent with methylation of a hydroxyl group, addition of two hydroxyl groups to the naphthalene core ring, and reduction of the acetyl side chain (Probable).
  Evidence for the pathway: curator inference (PMID:37352186)
